Reaction: 4,8,12-trimethyltridecanoyl-CoA (MNXM1104495) + propanoyl-CoA (MNXM1364266) = 3-oxopristanoyl-CoA (MNXM726584) + CoA (MNXM727276)
Mass and charge balanced.
Compounds:
- 4,8,12-trimethyltridecanoyl-CoA (MNXM1104495; chebi:57351), C37H62N7O17P3S, charge -4, SMILES CC(C)CCCC(C)CCCC(C)CCC(=O)SCCNC(=O)CCNC(=O)[C@H](O)C(C)(C)COP(=O)([O-])OP(=O)([O-])OC[C@H]1O[C@@H](N2C=NC3=C2N=CN=C3N)[C@H](O)[C@@H]1OP(=O)([O-])[O-]
- propanoyl-CoA (MNXM1364266; chebi:57392), C24H36N7O17P3S, charge -4, SMILES CCC(=O)SCCNC(=O)CCNC(=O)[C@H](O)C(C)(C)COP(=O)([O-])OP(=O)([O-])OC[C@H]1O[C@@H](N2C=NC3=C2N=CN=C3N)[C@H](O)[C@@H]1OP(=O)([O-])[O-]
- 3-oxopristanoyl-CoA (MNXM726584; chebi:57291), C40H66N7O18P3S, charge -4, SMILES CC(C)CCCC(C)CCCC(C)CCC(=O)C(C)C(=O)SCCNC(=O)CCNC(=O)[C@H](O)C(C)(C)COP(=O)([O-])OP(=O)([O-])OC[C@H]1O[C@@H](N2C=NC3=C2N=CN=C3N)[C@H](O)[C@@H]1OP(=O)([O-])[O-]
- CoA (MNXM727276; chebi:57287), C21H32N7O16P3S, charge -4, SMILES CC(C)(COP(=O)([O-])OP(=O)([O-])OC[C@H]1O[C@@H](N2C=NC3=C2N=CN=C3N)[C@H](O)[C@@H]1OP(=O)([O-])[O-])[C@@H](O)C(=O)NCCC(=O)NCCS

The same reaction in each source database:
- BiGG: Propanoyl-CoA + 4,8,12-Trimethyl Tridecanoyl Coenzyme A = Coenzyme A + 3-Oxopristanoyl Coenzyme A
- KEGG: 4,8,12-Trimethyltridecanoyl-CoA + Propanoyl-CoA <=> 3-Oxopristanoyl-CoA + CoA
- MetaCyc: 4,8,12-trimethyltridecanoyl-CoA + propanoyl-CoA <= coenzyme A + 3-oxopristanoyl-CoA
- Rhea: 4,8,12-trimethyltridecanoyl-CoA + propanoyl-CoA = 3-oxopristanoyl-CoA + CoA
- ModelSEED: Propionyl-CoA + 4,8,12-Trimethyltridecanoyl-CoA = CoA + 3-Oxopristanoyl-CoA
- VMH: Coenzyme A + 3-oxopristanoyl-CoA(4-) => Propanoyl-CoA + 4,8,12-trimethyl tridecanoylcoa

Names: 4, 8, 12-Trimethyltridecanoyl Coenzyme A:Propanoyl Coenzyme A C2-4, 8, 12-Trimethyltridecanoyltransferase; 4,8,12-trimethyltridecanoyl-CoA:propanoyl-CoA C2-4,8,12-trimethyltridecanoyltransferase; 4,8,12-Trimethyltridecanoyl-CoA:propanoyl-CoA C2-4,8,12-trimethyltridecanoyltransferase; 3-oxoacyl coenzyme A thiolase; 3-oxopristanoyl-CoA hydrolase; 3-oxopristanoyl-CoA thiolase; 4,8,12-Trimethyltridecanoyl-CoA:propanoyl-CoA; 4,8,12-trimethyltridecanoyl-CoA:propanoyl-CoA 2-C-4,8,12-trimethyltridecanoyltransferase; C2-4,8,12-trimethyltridecanoyltransferase; R05330; SCPx; oxopristanoyl-CoA thiolase; propionyl-CoA C2-trimethyltridecanoyltransferase; sterol carrier protein; sterol carrier protein thiolase; propanoyl-CoA C-acyltransferase
EC numbers: 2.3.1.154 (Transferred entry: 2.3.1.176); 2.3.1.176 (propanoyl-CoA C-acyltransferase)
Source identifiers: BiGG HMR_3505, KEGG R05330, MetaCyc 2.3.1.154-RXN, Rhea 10408, ModelSEED rxn03636, VMH HMR_3505
MetaNetX MNXR189183
